ammonium 2,3,3,3-tetrafluoro-2-(heptafluoropropoxy)-propanoate
Homo sapiens, Comparative Toxicogenomics Database, MeSH C000611729

Ammonium 2,3,3,3-tetrafluoro-2-(heptafluoropropoxy)-propanoate results in decreased expression of mRNA:
- ABCC1, ABCC5, ACOX1, ATM, BAK1, BCL2, CCL2, CCR1, CCR3, CD163, CDH1, CGB3, CTNNB1, DSC2, ERVFRD-1, ERVW-1, FABP1, FOLR1, HMOX1, HSPA5, IL1A, IL1R1, IL6R, MYC, NFKBIA, NOS2, NQO1, PCNA, PGF, PPARA, PPARD, PPARG, SLC19A2, SLC19A3, SLC27A4, SLC30A1, SLC38A1, SLC38A2, SLC5A6, SLC6A4, SNAI1, TGFB1, TGFBR1, TWIST1, VEGFB (PMID 32790152)
- CAT, CYP19A1, CYP3A5, CYP3A7, EGFR, GPX1, IGF2, IL6, SLC2A1 (PMID 35548680)
- CCNB1, CCNE1, CDK4, DNMT3A, DNMT3B (PMID 32068100)
- RAG1, RAG2 (PMID 38549690)
- TTF1 (PMID 34246126)

Ammonium 2,3,3,3-tetrafluoro-2-(heptafluoropropoxy)-propanoate results in increased expression of mRNA:
- CD36, CIDEA, FABP4, FASN, GSTM3, HMGCS1, LPL, NQO1, UGT1A1 (PMID 35337807)
- ABCC3, ABCG2, CTNNB1, ESRRA, GPER1, HSD17B1, SOD1, VEGFA (PMID 35548680)
- BAD, BAX, ELF2A, HIF1A, LMBRD1 (PMID 32790152)
- CASP3, CASP9, DDIT3, TP53 (PMID 34765786)
- ACOX2, FADS2, HMGCR (PMID 32068100)
- CPT1A, HMGCS2, PLIN2 (PMID 31676336)
- CYP3A4, POR (PMID 38117326)
- PAX8, TSHR (PMID 34246126)

Ammonium 2,3,3,3-tetrafluoro-2-(heptafluoropropoxy)-propanoate results in increased expression of protein:
- BAX, CASP3, CASP9, DDIT3, TP53 (PMID 34765786)
- PAX8 (PMID 34246126)

Ammonium 2,3,3,3-tetrafluoro-2-(heptafluoropropoxy)-propanoate binds to protein:
- PPARA, PPARG (PMID 35752307)
- ALB (PMID 38518100)

Ammonium 2,3,3,3-tetrafluoro-2-(heptafluoropropoxy)-propanoate results in decreased expression of protein:
- BCL2 (PMID 34765786)
- TTF1 (PMID 34246126)

Ammonium 2,3,3,3-tetrafluoro-2-(heptafluoropropoxy)-propanoate affects the expression of mRNA:
- BAX (PMID 32068100)

Interactions in context:
- ammonium 2,3,3,3-tetrafluoro-2-(heptafluoropropoxy)-propanoate inhibits the reaction [Thyroxine binds to TTR protein] (PMID 39365753)

Effects on cell and tissue processes:
- ammonium 2,3,3,3-tetrafluoro-2-(heptafluoropropoxy)-propanoate results in increased C-5 methylation of cytosine, in Hep G2 Cells (PMID 32068100)
- ammonium 2,3,3,3-tetrafluoro-2-(heptafluoropropoxy)-propanoate results in increased cell death, in Hep G2 Cells (PMID 39933616)
- ammonium 2,3,3,3-tetrafluoro-2-(heptafluoropropoxy)-propanoate affects cellular metabolic process, in Hep G2 Cells (PMID 32068100)
- ammonium 2,3,3,3-tetrafluoro-2-(heptafluoropropoxy)-propanoate results in decreased cellular metabolic process, in B-Lymphocytes, Cell Line, Tumor (PMID 38549690)
- ammonium 2,3,3,3-tetrafluoro-2-(heptafluoropropoxy)-propanoate results in decreased cellular metabolic process, in Jurkat Cells (PMID 38549690)
- ammonium 2,3,3,3-tetrafluoro-2-(heptafluoropropoxy)-propanoate results in increased negative regulation of cardiac muscle cell differentiation, in Embryoid Bodies (PMID 34134420)
- ammonium 2,3,3,3-tetrafluoro-2-(heptafluoropropoxy)-propanoate results in increased negative regulation of cell growth involved in cardiac muscle cell development, in Embryoid Bodies (PMID 34134420)
- ammonium 2,3,3,3-tetrafluoro-2-(heptafluoropropoxy)-propanoate results in increased negative regulation of cell population proliferation, in Thyroid Gland, Cells, Cultured (PMID 34246126)
- ammonium 2,3,3,3-tetrafluoro-2-(heptafluoropropoxy)-propanoate results in increased negative regulation of trophoblast cell migration, in Trophoblasts, Cell Line (PMID 32219433)
- ammonium 2,3,3,3-tetrafluoro-2-(heptafluoropropoxy)-propanoate results in increased negative regulation of trophoblast cell migration, in Trophoblasts (PMID 35548680)
- ammonium 2,3,3,3-tetrafluoro-2-(heptafluoropropoxy)-propanoate results in increased positive regulation of apoptotic process, in Hep G2 Cells (PMID 34765786)
- ammonium 2,3,3,3-tetrafluoro-2-(heptafluoropropoxy)-propanoate results in increased positive regulation of cell death, in Thyroid Gland, Cells, Cultured (PMID 34246126)
- ammonium 2,3,3,3-tetrafluoro-2-(heptafluoropropoxy)-propanoate results in increased positive regulation of cell population proliferation, in Liver, Hepatocytes (PMID 35337807)
- ammonium 2,3,3,3-tetrafluoro-2-(heptafluoropropoxy)-propanoate results in increased positive regulation of reactive oxygen species biosynthetic process, in Hep G2 Cells (PMID 34765786)
- ammonium 2,3,3,3-tetrafluoro-2-(heptafluoropropoxy)-propanoate inhibits the reaction [[Tetradecanoylphorbol Acetate results in increased respiratory burst] which results in increased abundance of Reactive Oxygen Species], in HL-60 Cells (PMID 36788734)
- ammonium 2,3,3,3-tetrafluoro-2-(heptafluoropropoxy)-propanoate inhibits the reaction [[Tetradecanoylphorbol Acetate results in increased respiratory burst] which results in increased abundance of Reactive Oxygen Species], in Neutrophils (PMID 36788734)
- ammonium 2,3,3,3-tetrafluoro-2-(heptafluoropropoxy)-propanoate results in increased response to antineoplastic agent, in Ovary, Cell Line, Tumor (PMID 32212926)
- ammonium 2,3,3,3-tetrafluoro-2-(heptafluoropropoxy)-propanoate results in increased response to antineoplastic agent, in MCF-7 Cells (PMID 32212926)
- [ammonium 2,3,3,3-tetrafluoro-2-(heptafluoropropoxy)-propanoate results in increased response to antineoplastic agent] which results in increased susceptibility to Doxorubicin, in Ovary, Cell Line, Tumor (PMID 32212926)
- [ammonium 2,3,3,3-tetrafluoro-2-(heptafluoropropoxy)-propanoate results in increased response to antineoplastic agent] which results in increased susceptibility to Mitoxantrone, in MCF-7 Cells (PMID 32212926)
- ammonium 2,3,3,3-tetrafluoro-2-(heptafluoropropoxy)-propanoate affects triglyceride metabolic process, in Liver, Cell Line, Tumor (PMID 38117326)
- [ammonium 2,3,3,3-tetrafluoro-2-(heptafluoropropoxy)-propanoate affects triglyceride metabolic process] which results in increased abundance of Triglycerides, in Liver, Cell Line, Tumor (PMID 38117326)
